EC 2.1.1.345: psilocybin synthase (BRENDA)
Reaction: 2 S-adenosyl-L-methionine + = 2 S-adenosyl-L-homocysteine +
Synonyms: PsiM
MetaCyc pathways: psilocybin biosynthesis

Protein in Psilocybe cubensis: psiM (P0DPA9) [Fricke 2017, Blei 2018, Fricke 2019]
Natural substrates and products in Psilocybe cubensis: 2 S-adenosyl-L-methionine + 4-hydroxytryptamine 4-phosphate -> 2 S-adenosyl-L-homocysteine + psilocybin [Fricke 2017, Fricke 2019]; S-adenosyl-L-methionine + 4-hydroxy-N-methyltryptamine 4-phosphate -> S-adenosyl-L-homocysteine + psilocybin [Fricke 2017]; S-adenosyl-L-methionine + 4-hydroxytryptamine 4-phosphate -> S-adenosyl-L-homocysteine + 4-hydroxy-N-methyltryptamine 4-phosphate [Fricke 2017]
Substrates and products in Psilocybe cubensis: S-adenosyl-L-methionine + baeocystin -> S-adenosyl-L-homocysteine + psilocybin [Fricke 2017]; S-adenosyl-L-methionine + norbaeocystin -> S-adenosyl-L-homocysteine + baeocystin [Fricke 2017]; 2 S-adenosyl-L-methionine + 4-hydroxytryptamine 4-phosphate -> 2 S-adenosyl-L-homocysteine + psilocybin (the enzyme is strictly specific. It cannot tolerate a 7-phosphoryloxy-substituted compounds as acceptor substrate) [Blei 2018]
Function in Psilocybe cubensis: metabolism (the enzyme is involved in psilocybin synthesis) [Fricke 2017]
Variants in Psilocybe cubensis: D161A (the variant is as active as the wild-type enzyme in in vitro assays) [Fricke 2019]; N183A (the variant is catalytically inactive) [Fricke 2019]; R75A (the variant is catalytically inactive) [Fricke 2019]; S196A (inactive variant) [Fricke 2019]; Y187A (the variant is catalytically inactive) [Fricke 2019]
Subunits in Psilocybe cubensis: x * 34500, calculated from amino acid sequence [Fricke 2017]
Cloning in Psilocybe cubensis: expressed in Escherichia coli KRX cells [Fricke 2017]; expression in Escherichia coli [Fricke 2019]
Purification in Psilocybe cubensis: metal affinity column chromatography [Fricke 2017]
Names used in Psilocybe cubensis: PsiM [Fricke 2017, Blei 2018, Fricke 2019]

References:
[Fricke 2017] Fricke, J.; Blei, F.; Hoffmeister, D. Enzymatic synthesis of psilocybin (2017), Angew. Chem. Int. Ed. Engl., 56, 12352-12355 .
[Blei 2018] Blei, F.; Baldeweg, F.; Fricke, J.; Hoffmeister, D. Biocatalytic production of psilocybin and derivatives in tryptophan synthase-enhanced reactions (2018), Chemistry, 24, 10028-10031 .
[Fricke 2019] Fricke, J.; Sherwood, A.; Kargbo, R.; Orry, A.; Blei, F.; Naschberger, A.; Rupp, B.; Hoffmeister, D. Enzymatic route toward 6-methylated baeocystin and psilocybin (2019), ChemBioChem, 20, 2824-2829 .